Organism: Rubrobacter xylanophilus (strain DSM 9941 / JCM 11954 / NBRC 16129 / PRD-1)

Member: Formate--tetrahydrofolate ligase 1, gene fhs1 (Rxyl_0766), UniProt Q1AXZ4, EC 6.3.4.3
  (6S)-5,6,7,8-tetrahydrofolate + formate + ATP = (6R)-10-formyltetrahydrofolate + ADP + phosphate [RHEA:20221]
  Evidence for the pathway: by sequence model
Member: Formate--tetrahydrofolate ligase 2, gene fhs2 (Rxyl_1568), UniProt Q1AVP8, EC 6.3.4.3
  (6S)-5,6,7,8-tetrahydrofolate + formate + ATP = (6R)-10-formyltetrahydrofolate + ADP + phosphate [RHEA:20221]
  Evidence for the pathway: by sequence model
Member: Formate--tetrahydrofolate ligase 3, gene fhs3 (Rxyl_2519), UniProt Q1AT39, EC 6.3.4.3
  (6S)-5,6,7,8-tetrahydrofolate + formate + ATP = (6R)-10-formyltetrahydrofolate + ADP + phosphate [RHEA:20221]
  Evidence for the pathway: by sequence model
Member: Bifunctional protein FolD 1, gene folD1 (Rxyl_0827), UniProt Q1AXT3, EC 1.5.1.5, 3.5.4.9
  (6R)-5,10-methylene-5,6,7,8-tetrahydrofolate + NADP(+) = (6R)-5,10-methenyltetrahydrofolate + NADPH [RHEA:22812]
  (6R)-5,10-methenyltetrahydrofolate + H2O = (6R)-10-formyltetrahydrofolate + H(+) [RHEA:23700]
  Function: Catalyzes the oxidation of 5,10-methylenetetrahydrofolate to 5,10-methenyltetrahydrofolate and then the hydrolysis of 5,10-methenyltetrahydrofolate to 10-formyltetrahydrofolate.
  Evidence for the pathway: by sequence model
Member: Bifunctional protein FolD 2, gene folD2 (Rxyl_1566), UniProt Q1AVQ0, EC 1.5.1.5, 3.5.4.9
  (6R)-5,10-methylene-5,6,7,8-tetrahydrofolate + NADP(+) = (6R)-5,10-methenyltetrahydrofolate + NADPH [RHEA:22812]
  (6R)-5,10-methenyltetrahydrofolate + H2O = (6R)-10-formyltetrahydrofolate + H(+) [RHEA:23700]
  Function: Catalyzes the oxidation of 5,10-methylenetetrahydrofolate to 5,10-methenyltetrahydrofolate and then the hydrolysis of 5,10-methenyltetrahydrofolate to 10-formyltetrahydrofolate.
  Evidence for the pathway: by sequence model
Member: Bifunctional protein FolD 3, gene folD3 (Rxyl_2517), UniProt Q1AT41, EC 1.5.1.5, 3.5.4.9
  (6R)-5,10-methylene-5,6,7,8-tetrahydrofolate + NADP(+) = (6R)-5,10-methenyltetrahydrofolate + NADPH [RHEA:22812]
  (6R)-5,10-methenyltetrahydrofolate + H2O = (6R)-10-formyltetrahydrofolate + H(+) [RHEA:23700]
  Function: Catalyzes the oxidation of 5,10-methylenetetrahydrofolate to 5,10-methenyltetrahydrofolate and then the hydrolysis of 5,10-methenyltetrahydrofolate to 10-formyltetrahydrofolate.
  Evidence for the pathway: by sequence model

Pathway: tetrahydrofolate interconversion (one-carbon metabolism) in Rubrobacter xylanophilus (strain DSM 9941 / JCM 11954 / NBRC 16129 / PRD-1).
